Organism: Various betaproteobacteria
Source: RegPrecise 3
Regulator type: Transcription factor
Genomes: Azoarcus sp. EbN1 (14 genes); Dechloromonas aromatica RCB (16 genes); Thauera sp. MZ1T (15 genes); Chromobacterium violaceum ATCC 12472 (15 genes); Methylophilales bacterium HTCC2181 (16 genes); Laribacter hongkongensis HLHK9 (2 genes); Methylotenera mobilis JLW8 (18 genes)
Most common sites: TCTGGTGTCTTATATAAGACATGAGA, TTATATGTCTTTTATAAGACTGGGTG, TCTTATATCTTATATAAGACCTGTTG, TCTCATGTCTTATATAAGACACCAGA, TCTTATGTCTTATATAAGACTATTGC, TATTATATCTTATAGAAGACATGGCA

Regulated gene orthologs, most conserved first:
- sdhR (Transcriptional regulator of TCA cycle, GntR family): 7 of 7 genomes (ebA6693, Daro_2866, Tmz1t_2551, CV1063, MB2181_04040, LHK_02422, Mmol_0754)
- sdhC (Succinate dehydrogenase cytochrome b-556 subunit): 6 of 7 genomes (ebD20, Daro_2865, Tmz1t_2550, CV1065, MB2181_04030, Mmol_0757)
- sdhD (Succinate dehydrogenase, hydrophobic subunit, cytochrome b556): 6 of 7 genomes (ebB235, Daro_2864, Tmz1t_2549, CV1066, MB2181_04025, Mmol_0758)
- sdhA (Succinate dehydrogenase flavoprotein subunit (EC 1.3.99.1)): 6 of 7 genomes (ebA6690, Daro_2863, Tmz1t_2548, CV1067, MB2181_04020, Mmol_0759)
- sdhB (Succinate dehydrogenase iron-sulfur protein (EC 1.3.99.1)): 6 of 7 genomes (ebA6689, Daro_2862, Tmz1t_2547, CV1068, MB2181_04015, Mmol_0760)
- COG2938 (succinate dehydrogenase iron-sulfur subunit): 6 of 7 genomes (ebA6688, Daro_2861, Tmz1t_2546, CV1069, MB2181_04010, Mmol_0761)
- gltA (Citrate synthase (si) (EC 2.3.3.1)): 6 of 7 genomes (ebA6687, Daro_2860, Tmz1t_2545, CV1070, MB2181_04065, Mmol_0749)
- mdh (Malate dehydrogenase (EC 1.1.1.37)): 5 of 7 genomes (ebA6695, Daro_2867, Tmz1t_2552, CV1062, LHK_02423)
- citE (Citrate lyase beta chain (EC 4.1.3.6)): 5 of 7 genomes (ebA6697, Daro_2868, Tmz1t_2553, MB2181_04005, Mmol_0751)
- odhA (2-oxoglutarate dehydrogenase E1 component (EC 1.2.4.2)): 4 of 7 genomes (ebA6685, Daro_2859, Tmz1t_2544, CV1071)
- sucB (Dihydrolipoamide succinyltransferase component (E2) of 2-oxoglutarate dehydrogenase complex (EC 2.3.1.61)): 4 of 7 genomes (ebA6684, Daro_2858, Tmz1t_2543, CV1072)
- lpdA (Dihydrolipoamide dehydrogenase of 2-oxoglutarate dehydrogenase (EC 1.8.1.4)): 4 of 7 genomes (ebA6683, Daro_2857, Tmz1t_2542, CV1074)
- aceA (Isocitrate lyase (EC 4.1.3.1)): 3 of 7 genomes (ebA4473, Daro_3098, Tmz1t_1247)
- acnA2/acnD (Aconitate hydratase (EC 4.2.1.3)): 2 of 7 genomes (ebA5264, Tmz1t_2007)
- acnB (Aconitate hydratase (EC 4.2.1.3)): 2 of 7 genomes (Tmz1t_2008, Mmol_0766)
- MB2181_04035 (Malate dehydrogenase (oxaloacetate-decarboxylating) (NADP(+))): 2 of 7 genomes (MB2181_04035, Mmol_0756)
- MB2181_04000 (acetyl-coenzyme A synthetase family protein): 2 of 7 genomes (MB2181_04000, Mmol_0763)
- fumA (Fumarate hydratase class I (EC 4.2.1.2)): 2 of 7 genomes (MB2181_03995, Mmol_0764)
- COG2301 (Citrate lyase beta subunit): 2 of 7 genomes (MB2181_04045, Mmol_0753)
- COG2030 (Acyl dehydratase): 2 of 7 genomes (MB2181_04050, Mmol_0752)
- prpB (Methylisocitrate lyase (EC 4.1.3.30)): 2 of 7 genomes (MB2181_04060, Mmol_0750)
- COG1024 (Enoyl-CoA hydratase (EC 4.2.1.17)): 1 of 7 genomes (Daro_4012)
- PF04341 (Putative membrane protein DUF485, clustering with ActP): 1 of 7 genomes (Daro_4011)
- actP (Acetate permease ActP (cation/acetate symporter)): 1 of 7 genomes (Daro_4010)
- sucC (Succinyl-CoA ligase [ADP-forming] beta chain (EC 6.2.1.5)): 1 of 7 genomes (CV1075)
- sucD (Succinyl-CoA ligase [ADP-forming] alpha chain (EC 6.2.1.5)): 1 of 7 genomes (CV1076)
- prpD (2-methylcitrate dehydratase (EC 4.2.1.79)): 1 of 7 genomes (MB2181_04070)

Regulog: SdhR - Various betaproteobacteria
Biological process: Tricarboxylic acid cycle
Regulator family: GntR/Others
